Pathway: eIF5A hypusination
Organism: Xenopus laevis (African clawed frog)

Class: Protein modification

Member: Deoxyhypusine hydroxylase, gene dohh, UniProt Q66KT3, EC 1.14.99.29
  [eIF5A protein]-deoxyhypusine + AH2 + O2 = [eIF5A protein]-hypusine + A + H2O [RHEA:14101]
  Cofactors: Fe(2+)
  Evidence for the pathway: by similarity
